Regulon: PdhR regulon
Organism: Shewanella sp MR-7
Source: RegPrecise 3
Regulator type: Transcription factor
Regulation mode: repressor
Size: 12 genes in 5 operons
Method: comparative genomics reconstruction; positions are relative to the first gene's start codon
Biological process: Pyruvate metabolism
Effector: Pyruvate
Regulator family: GntR/Others
Regulator locus tag: Shewmr7_3600
Regulog: PdhR - Shewanellaceae

Regulated operons:
Operon oadG-oadA-oadB
  Site: AATTGGTCTTACCAATT at -110 (score 6.4)
  oadG (Shewmr7_3069): Oxaloacetate decarboxylase gamma chain (EC 4.1.1.3)
  oadA (Shewmr7_3068): Oxaloacetate decarboxylase alpha chain (EC 4.1.1.3)
  oadB (Shewmr7_3067): Oxaloacetate decarboxylase beta chain (EC 4.1.1.3)
Operon aceB-aceA
  Sites: AAGTTGTCTGACAAATT at -306 (score 4.6); TCTTGGTCAGACCAATT at -214 (score 5.8)
  aceB (Shewmr7_2845): Malate synthase (EC 2.3.3.9)
  aceA (Shewmr7_2844): Isocitrate lyase (EC 4.1.3.1)
Operon pdhR-aceE-aceF-lpdA
  Sites: AAATGGTCTGACCCCAT at -175 (score 4.4); AATTGGTAAGACCAATT at -38 (score 6.4)
  pdhR (Shewmr7_3600): Transcriptional repressor for pyruvate dehydrogenase complex, GntR family
  aceE (Shewmr7_3599): Pyruvate dehydrogenase E1 component (EC 1.2.4.1)
  aceF (Shewmr7_3598): Dihydrolipoamide acetyltransferase component of pyruvate dehydrogenase complex (EC 2.3.1.12)
  lpdA (Shewmr7_3597): Dihydrolipoamide dehydrogenase of pyruvate dehydrogenase complex (EC 1.8.1.4) @ Dihydrolipoamide dehydrogenase (EC 1.8.1.4)
Operon pflB-pflA
  Site: AATTGGTCTTACCAATT at -246 (score 6.4)
  pflB (Shewmr7_1561): Pyruvate formate-lyase (EC 2.3.1.54)
  pflA (Shewmr7_1560): Pyruvate formate-lyase activating enzyme (EC 1.97.1.4)
Operon focA
  Site: AATTGGTATGACCAATT at -254 (score 6.4)
  focA (Shewmr7_1562): formate transporter
